UBQLN2: pathway-derived functional interactions
Reactome functional interaction network. Organism: Homo sapiens.

- UBQLN2 inhibits (-) [inhibition] AAK1, ADRB2, AP2A1, AP2A2, AP2B1, AP2M1, AP2S1, ARRB1, ARRB2, AVP, AVPR2, CHRM2, CLTA, CLTB, CLTC, CLTCL1, DVL2, FCHO1, FCHO2, FZD4, ITSN1, NECAP1, REPS1, SGIP1, WNT5A.
- UBQLN2 is functionally linked, without direction, to [same complex, same reaction, shared input] EPS15.
- UBQLN2 is functionally linked, without direction, to [same complex, shared input] EPN1, EPN2.